Reaction: D-mannose (MNXM1364107) + ROH (MNXM162349) = beta-D-Mannoside (MNXM736149) + H2O (WATER)
Not balanced or not checked.
Compounds:
- D-mannose (MNXM1364107; chebi:4208), C6H12O6, charge 0, SMILES OC[C@H]1OC(O)[C@@H](O)[C@@H](O)[C@@H]1O
- ROH (MNXM162349; keggC:C01335), H4O*, charge 0, SMILES [H]O[*]([H])([H])[H]
- beta-D-Mannoside (MNXM736149; keggC:C02478), C6H11O6*, charge 0, SMILES [*]O[C@@H]1O[C@H](CO)[C@@H](O)[C@H](O)[C@@H]1O
- H2O (WATER; mnx:WATER), H2O, charge 0, SMILES [H]O[H]

The same reaction in each source database:
- KEGG: beta-D-Mannoside + H2O <=> ROH + D-Mannose

Names: beta-D-mannoside mannohydrolase; beta-mannosidase
EC numbers: 3.2.1.25 (beta-mannosidase)
Source identifiers: KEGG R08613
MetaNetX MNXR150349
